NrdR regulon
Thermotoga naphthophila RKU-10, RegPrecise 3

Biological process: Deoxyribonucleotide biosynthesis
Effector: Deoxyribonucleotides
Regulator family: NrdR
Regulator locus tag: Tnap_1099
Regulog: NrdR - Thermotogales
Regulator type: Transcription factor
Regulation mode: repressor
Size: 7 genes in 4 operons
Method: comparative genomics reconstruction; positions are relative to the first gene's start codon

Regulated operons:
Operon nrdJ-TM0119-TM0120
  Sites: CTACCAAATGTTGAAT at -64 (score 4.3); ACACAATATGTTGTTA at -34 (score 5)
  nrdJ (Tnap_0748): B12-dependent ribonucleotide reductase (EC 1.17.4.1)
  TM0119 (Tnap_0749): Predicted acetamidase/formamidase
  TM0120 (Tnap_0750): Predicted oxidoreductase
Operon nrdG-nrdD
  Sites: CAACAATTTTTTGAGA at -85 (score 4.1); CCACAATATATTGTGG at -55 (score 5.3)
  nrdG (Tnap_0177): Anaerobic ribonucleoside-triphosphate reductase-activating protein
  nrdD (Tnap_0176): Anaerobic ribonucleoside-triphosphate reductase (EC 1.17.4.2)
Operon TM0152
  Sites: ATACAATATACGGTAT at -140 (score 4.6); ATACTACAAAATGTAC at -109 (score 3.8)
  TM0152 (Tnap_0782): Conserved hypothetical protein
Operon metE
  Sites: ACACAACATGTGGTAT at -55 (score 4.8); ATACAACAAATGGAGG at -25 (score 4.3)
  metE (Tnap_1512): 5-methyltetrahydropteroyltriglutamate-homocysteine methyltransferase (EC 2.1.1.14)
